Possible Mus musculus genes, matched automatically to the figure's text: oh, Amp2, Meta

Caption: Three possible mechanisms (concerted, dissociative, and associative) for the phosphoryl transfer reaction catalyzed by ALP. Comparing with model systems, the dissociative mechanism (formation of a metaphosphate intermediate; reaction scheme in the middle) is most likely. The concerted pathway (no intermediate, only a transition state is passed; upper reaction scheme) and the associative pathway with the formation of a phosphorane intermediate (lower reaction scheme) are less likely. The energy vs reaction coordinate plots given as inserts indicate the progress of the reaction (concerted pathway: one transition state; and dissociative or associate pathway: two transition states).
Paper: Inorganic Polyphosphates As Storage for and Generator of Metabolic Energy in the Extracellular Matrix. Werner E.G. Müller, et al. Chem Rev. 2019 Dec 26;119(24):12337-12374. PMC6935868, F16
Pathway figure: Three possible mechanisms (concerted, dissociative, and associative) for the phosphoryl transfer reaction catalyzed by ALP
